Probing the Mechanistic Pathway for Sulfone Rearrangement / Mannich Cyclization
Development of an Enantioselective Route towards the Lycopodium Alkaloids: Total Synthesis of Lycopodine. Hua Yang, et al. J Org Chem. ;75(15):4929-4938. PMC2943527, F11
